EC 2.4.1.400: littorine synthase

Class: Transferases (EC 2.-.-.-) > Glycosyltransferases (EC 2.4.-.-) > Hexosyltransferases (EC 2.4.1.-)
Reaction catalysed:
- (R)-3-phenyllactyl-beta-D-glucose + tropine = (R)-littorine + D-glucose
Rhea reactions: (R)-3-phenyllactyl-beta-D-glucose + tropine = (R)-littorine + D-glucose (RHEA:85411)
Comments:
- Isolated from the plant Atropa belladonna (deadly nightshade).
- Involved in the biosynthesis of the alkaloid L-hyoscyamine (S-atropine).
Pathways recorded on its proteins:
- Alkaloid biosynthesis; tropane alkaloid biosynthesis (1)

Swiss-Prot proteins (1 in 1 organisms):
- Atropa belladonna (Belladonna) (Deadly nightshade): LS (A0A3B6XRA5)
